D-arabinose 5-phosphate = glycolaldehyde + D-glyceraldehyde 3-phosphate
Rhea reaction RHEA:73007

Participants:
- D-arabinose 5-phosphate [aldehydo-D-arabinose 5-phosphate(2−)]: CHEBI:57693; formula C5H9O8P, charge -2; SMILES O=C[C@@H](O)[C@H](O)[C@H](O)COP(=O)([O-])[O-]
- glycolaldehyde: CHEBI:17071; formula C2H4O2, charge 0; SMILES O=CCO
- D-glyceraldehyde 3-phosphate [D-glyceraldehyde 3-phosphate(2−)]: CHEBI:59776; formula C3H5O6P, charge -2; SMILES O=C[C@H](O)COP(=O)([O-])[O-]
Reaction SMILES (left to right): [H]C(=O)[C@@H](O)[C@H](O)[C@H](O)COP(=O)([O-])[O-]>>[H]C(=O)CO.[H]C(=O)[C@H](O)COP(=O)([O-])[O-]
Status: approved, chemically balanced.

Literature: PMID:19554584, PMID:31850327
